Peptidoglycan biosynthesis in Pseudomonas fluorescens (strain ATCC BAA-477 / NRRL B-23932 / Pf-5)

Class: Cell wall biogenesis

Member: Phospho-N-acetylmuramoyl-pentapeptide-transferase, gene mraY (PFL_5064), UniProt Q4K6J0, EC 2.7.8.13
  UDP-N-acetyl-alpha-D-muramoyl-L-alanyl-gamma-D-glutamyl-meso-2,6-diaminopimeloyl-D-alanyl-D-alanine + di-trans,octa-cis-undecaprenyl phosphate = di-trans,octa-cis-undecaprenyl diphospho-N-acetyl-alpha-D-muramoyl-L-alanyl-D-glutamyl-meso-2,6-diaminopimeloyl-D-alanyl-D-alanine + UMP [RHEA:28386]
  Cofactors: Mg(2+)
  Location: Cell inner membrane; Multi-pass membrane protein
  Function: Catalyzes the initial step of the lipid cycle reactions in the biosynthesis of the cell wall peptidoglycan: transfers peptidoglycan precursor phospho-MurNAc-pentapeptide from UDP-MurNAc-pentapeptide onto the lipid carrier undecaprenyl phosphate, yielding undecaprenyl-pyrophosphoryl-MurNAc-pentapeptide, known as lipid I.
  Evidence for the pathway: by sequence model
Member: Biosynthetic peptidoglycan transglycosylase, gene mtgA (PFL_5853), UniProt Q4K4C2, EC 2.4.99.28
  [GlcNAc-(1->4)-Mur2Ac(oyl-L-Ala-gamma-D-Glu-L-Lys-D-Ala-D-Ala)](n)-di-trans,octa-cis-undecaprenyl diphosphate + beta-D-GlcNAc-(1->4)-Mur2Ac(oyl-L-Ala-gamma-D-Glu-L-Lys-D-Ala-D-Ala)-di-trans,octa-cis-undecaprenyl diphosphate = [GlcNAc-(1->4)-Mur2Ac(oyl-L-Ala-gamma-D-Glu-L-Lys-D-Ala-D-Ala)](n+1)-di-trans,octa-cis-undecaprenyl diphosphate + di-trans,octa-cis-undecaprenyl diphosphate + H(+) [RHEA:23708]
  Location: Cell inner membrane; Single-pass membrane protein
  Function: Peptidoglycan polymerase that catalyzes glycan chain elongation from lipid-linked precursors.
  Evidence for the pathway: by sequence model
Member: UDP-N-acetylglucosamine 1-carboxyvinyltransferase, gene murA (PFL_0927), UniProt Q4KI75, EC 2.5.1.7
  phosphoenolpyruvate + UDP-N-acetyl-alpha-D-glucosamine = UDP-N-acetyl-3-O-(1-carboxyvinyl)-alpha-D-glucosamine + phosphate [RHEA:18681]
  Location: Cytoplasm
  Function: Cell wall formation. Adds enolpyruvyl to UDP-N-acetylglucosamine.
  Evidence for the pathway: by sequence model
Member: UDP-N-acetylenolpyruvoylglucosamine reductase, gene murB (PFL_1782), UniProt Q4KFT1, EC 1.3.1.98
  UDP-N-acetyl-alpha-D-muramate + NADP(+) = UDP-N-acetyl-3-O-(1-carboxyvinyl)-alpha-D-glucosamine + NADPH + H(+) [RHEA:12248]
  Cofactors: FAD
  Location: Cytoplasm
  Evidence for the pathway: by sequence model
Member: UDP-N-acetylmuramate--L-alanine ligase, gene murC (PFL_5060), UniProt Q4K6J4, EC 6.3.2.8
  UDP-N-acetyl-alpha-D-muramate + L-alanine + ATP = UDP-N-acetyl-alpha-D-muramoyl-L-alanine + ADP + phosphate + H(+) [RHEA:23372]
  Location: Cytoplasm
  Function: Cell wall formation.
  Evidence for the pathway: by sequence model
Member: UDP-N-acetylmuramoylalanine--D-glutamate ligase, gene murD (PFL_5063), UniProt Q4K6J1, EC 6.3.2.9
  UDP-N-acetyl-alpha-D-muramoyl-L-alanine + D-glutamate + ATP = UDP-N-acetyl-alpha-D-muramoyl-L-alanyl-D-glutamate + ADP + phosphate + H(+) [RHEA:16429]
  Location: Cytoplasm
  Evidence for the pathway: by sequence model
Member: UDP-N-acetylglucosamine--N-acetylmuramyl-(pentapeptide) pyrophosphoryl-undecaprenol N-acetylglucosamine transferase, gene murG (PFL_5061), UniProt Q4K6J3, EC 2.4.1.227
  di-trans,octa-cis-undecaprenyl diphospho-N-acetyl-alpha-D-muramoyl-L-alanyl-D-glutamyl-meso-2,6-diaminopimeloyl-D-alanyl-D-alanine + UDP-N-acetyl-alpha-D-glucosamine = di-trans,octa-cis-undecaprenyl diphospho-[N-acetyl-alpha-D-glucosaminyl-(1->4)]-N-acetyl-alpha-D-muramoyl-L-alanyl-D-glutamyl-meso-2,6-diaminopimeloyl-D-alanyl-D-alanine + UDP + H(+) [RHEA:31227]
  Location: Cell inner membrane; Peripheral membrane protein; Cytoplasmic side
  Evidence for the pathway: by sequence model
